iRhto1108C (BioModels MODEL2408140001): Butirosin and neomycin biosynthesis
Organism: an unnamed organism
1 reaction and 2 genes.
The model assigns no subsystems; reactions are grouped by the KEGG pathway of their KEGG reaction, so a group may be only a fragment of its pathway.

- ATP + D-glucose → ADP + D-glucose 6-phosphate + H+ in the cytoplasm. hexokinase (D-glucose:ATP) (EC 2.7.1.1, 2.7.1.2), encoded by HXK2 or HXK3_rt.

Genes: HXK2, HXK3_rt